RAI2 (retinoic acid induced 2)
Signalling relations curated in SPIKE. Organism: Homo sapiens.

Interacts with: UBQLN4 (IP) [PMID 16713569]; CTBP2 (IP) [PMID 16189514, 16713569]; SGTB (IP) [PMID 16189514, 16713569]